Olfr641 (MGI:MGI:3030475)
Organism: Mus musculus
Type: Gene Ontology causal activity model

Annotated activities:
- Or51i2 acts causally upstream of or within G protein-coupled receptor signaling pathway [sequence alignment: PMID 14611657]
- Or51i2 acts causally upstream of or within sensory perception of smell [sequence alignment: PMID 14611657]
- Or51i2 has olfactory receptor activity [sequence alignment: PMID 14611657]
Other statements:
- Or51i2 (located in membrane) [sequence alignment: PMID 14611657]